Pathway figure: Anti-cancer mechanism of the PEC treatment in both AGS and MKN28 cells
Paper: Pectolinarigenin Induced Cell Cycle Arrest, Autophagy, and Apoptosis in Gastric Cancer Cell via PI3K/AKT/mTOR Signaling Pathway. Ho Jeong Lee, et al. Nutrients. 2018 Aug;10(8):1043. PMC6115855, F7
Possible Homo sapiens genes, matched automatically to the figure's text: XIAP, MTOR, CDC25C, EIF4E, CDK1

Caption: Schematic diagram characterizes the anti-cancer mechanism of the PEC treatment in both AGS and MKN28 cells. PEC induced G2/M phase arrest, autophagy, and apoptosis by down-regulation of PI3K/AKT/mTOR pathway, leading to the down-regulation of p-4E-BP1, p-p70S6K, and p-eIF4E. Altogether, PEC treatment has potential as a chemotherapeutic for the treatment of human gastric carcinoma.
